Organism: Mus musculus
Source: PhosphoSitePlus regulatory sites

Modified sites with a known effect (2):
- K89 ubiquitylation: NLRQLGSkYILGIAG | domain Sterol-sensing | function: protein degradation | PMID 27129778
- K248 ubiquitylation: VLEEEENkPNPVTQR | function: protein degradation | PMID 27129778

Protein: Hmgcr (3-hydroxy-3-methylglutaryl-Coenzyme A reductase)
Protein type: EC 1.1.1.34; Endoplasmic reticulum; Membrane protein, integral; Membrane protein, multi-pass; Motility/polarity/chemotaxis; Oxidoreductase; Secondary Metabolites Metabolism - terpenoid backbone biosynthesis
UniProt: Q01237
